MNXR136159: Heme A synthase

Reaction: hemeO (MNXM727785) + O2 (MNXM735438) = hemeA (MNXM737853) + H2O (WATER)
Mass and charge balanced.
Compounds:
- hemeO (MNXM727785; seedM:cpd11313), C49H56FeN4O5, charge -2, SMILES C=CC1=C(C)C2=N/C1=C\C1=C(C)C(CCC(=O)[O-])=C3/C=C4\N=C(/C=C5/C(C)=C(C(O)CC/C=C(\C)CC/C=C(\C)CCC=C(C)C)/C(=C/2)N5[Fe]N13)C(C)=C4CCC(=O)[O-]
- O2 (MNXM735438; chebi:15379), O2, charge 0, SMILES O=O
- hemeA (MNXM737853; seedM:cpd11312), C49H54FeN4O6, charge -2, SMILES C=CC1=C(C)C2=N/C1=C\C1=C(C)C(CCC(=O)[O-])=C3/C=C4\N=C(/C=C5/C(C)=C(C(O)CC/C=C(\C)CC/C=C(\C)CCC=C(C)C)/C(=C/2)N5[Fe]N13)C(C=O)=C4CCC(=O)[O-]
- H2O (WATER; mnx:WATER), H2O, charge 0, SMILES [H]O[H]

The same reaction in each source database:
- ModelSEED rxn10048 (Heme A synthase): O2 + hemeO = H2O + hemeA
